Organism: Pseudomonas aeruginosa PAO1
Location: Cell inner membrane; Multi-pass membrane protein
General function: Involved in transporter activity
Specific function: Part of the binding-protein-dependent transport system for branched-chain amino acids. Probably responsible for the translocation of the substrates across the membrane

Reactions:
L-Valine + Adenosine triphosphate + Water => L-Valine + Adenosine diphosphate + Pyrophosphate + Hydrogen ion + ADP
L-Isoleucine + Adenosine triphosphate + Water => L-Isoleucine + Adenosine diphosphate + Phosphate + Hydrogen ion + ADP
L-cysteine[cytosol] => L-cysteine[periplasm]

Metabolites:
Adenosine triphosphate; ADP; Hydrogen ion; L-Alanine; L-Isoleucine; L-Leucine; L-Threonine; L-Valine; Phosphate; Water

Gene Ontology:
Component: cell part; membrane
Function: transporter activity
Process: establishment of localization; transport

Protein: High-affinity branched-chain amino acid transport system permease protein livH (livH, PA1073); also called LIV-I protein H